Organism: Arabidopsis thaliana
Source: PlantGSEA

Genes (17):
- AtPOT1b (Nucleic acid-binding, OB-fold-like protein)
- AT5G02760 (Protein phosphatase 2C family protein)
- FBA5 (Aldolase superfamily protein)
- ABCG29 (pleiotropic drug resistance 1)
- GASA6 (Gibberellin-regulated family protein)
- AT1G07135 (glycine-rich protein)
- AT2G20670 (sugar phosphate exchanger, putative (DUF506))
- ftsh10 (FTSH protease 10)
- ERF104 (ethylene response factor 104)
- NHL3 (NDR1/HIN1-like 3)
- RDUF1 (zinc finger (C3HC4-type RING finger) family protein)
- AT3G10040 (sequence-specific DNA binding transcription factor)
- PBP1 (pinoid-binding protein 1)
- KTI1 (kunitz trypsin inhibitor 1)
- EXPA8 (expansin A8)
- AT5G60680 (transcription initiation factor TFIID subunit (Protein of unknown function, DUF584))
- AT5G61590 (Integrase-type DNA-binding superfamily protein)

Repressed 8h days-The list is restricted to genes that showed significantly consistent responses in two biological repeats of gr1 extracts dye-swapped with Col-0 RNA (Table S2 PubmedID:20488891)

Gene list: MHAMDI_8H_GR1-DYE-SWAPPED/COL-0-RNA_DN
Glutathione is a major cellular thiol that is maintained in the reduced state by glutathione reductase (GR), which is encoded by two genes in Arabidopsis (Arabidopsis thaliana; GR1 and GR2). This study addressed the role of GR1 in hydrogen peroxide (H(2)O(2)) responses through a combined genetic, transcriptomic, and redox profiling approach. To identify the potential role of changes in glutathione status in H(2)O(2) signaling, gr1 mutants, which show a constitutive increase in oxidized glutathione (GSSG), were compared with a catalase-deficient background (cat2), in which GSSG accumulation is conditionally driven by H(2)O(2). Parallel transcriptomics analysis of gr1 and cat2 identified overlapping gene expression profiles that in both lines were dependent on growth daylength. Overlapping genes included phytohormone-associated genes, in particular implicating glutathione oxidation state in the regulation of jasmonic acid signaling. Direct analysis of H(2)O(2)-glutathione interactions in cat2 gr1 double mutants established that GR1-dependent glutathione status is required for multiple responses to increased H(2)O(2) availability, including limitation of lesion formation, accumulation of salicylic acid, induction of pathogenesis-related genes, and signaling through jasmonic acid pathways. Modulation of these responses in cat2 gr1 was linked to dramatic GSSG accumulation and modified expression of specific glutaredoxins and glutathione S-transferases, but there is little or no evidence of generalized oxidative stress or changes in thioredoxin-associated gene expression. We conclude that GR1 plays a crucial role in daylength-dependent redox signaling and that this function cannot be replaced by the second Arabidopsis GR gene or by thiol systems such as the thioredoxin system
Authors: Liming Lai and Xijin Ge
Collection: Literature
